Kinase: Map3k1 (mitogen-activated protein kinase kinase kinase 1)
Species: Mus musculus
Database: PhosphoSitePlus kinase-substrate dataset
Notation: residue and position, then seven residues on each side, with modifiable residues in lower case

Substrates (3):
- Map2k1 (mitogen-activated protein kinase kinase 1): T292 EtPPRPRtPGRPLsS in Pkinase (in vivo, rat kinase); T292 EtPPRPRtPGRPLsS in Pkinase (in vitro, human kinase)
- Map3k1 (mitogen-activated protein kinase kinase kinase 1): T1393 FQGQLLGtIAFMAPE in Pkinase (in vitro); T1381 ARLASKGtGAGEFQG in Pkinase (in vivo and in vitro)
- Stat3 (signal transducer and activator of transcription 3): S727 NtIDLPMsPRTLDSL (in vivo and in vitro)
